MNXR162363: Transport of ProTrpLys, Extracellular

Reaction: PMF [side 1] + Prolyl-Tryptophanyl-Lysine [side 1] = PMF [side 2] + Prolyl-Tryptophanyl-Lysine [side 2]
Mass and charge balanced. Transport between compartments.
Compounds:
- PMF (MNXM01; mnx:PMF), H, charge 1, SMILES [H+]
- Prolyl-Tryptophanyl-Lysine (MNXM744862; biggM:protrplys), C22H32N5O4, charge 1, SMILES [NH3+]CCCC[C@@H](NC(=O)[C@H](CC1=CNC2=C1C=CC=C2)NC(=O)C1CCCN1)C(=O)O

The same reaction in each source database:
- BiGG PROTRPLYSt (Transport of ProTrpLys, Extracellular): H+ [cytosol] + Prolyl-Tryptophanyl-Lysine [cytosol] = H+ [extracellular] + Prolyl-Tryptophanyl-Lysine [extracellular]
